An enzyme class
Reactions measured:
- H+ + NADPH + O2 + Phenylacetone <-> H2O + NADP+ + Benzyl acetate
- H+ + NADPH + O2 + Ethionamide <-> H2O + NADP+ + Ethionamide-S-oxide
- H+ + NADPH + O2 + Benzylacetone <-> H2O + NADP+ + Phenylacetic acid
- H+ + NADPH + O2 + 2-Dodecanone <-> H2O + NADP+ + Methyl decanoate + Nonyl acetate

EC 1.14.13.92, phenylacetone monooxygenase (SABIO-RK enzyme)
Other names: phenylacetone,NADPH:oxygen oxidoreductase; PAMO
Class: Oxidoreductases > Acting on paired donors with incorporation of molecular oxygen > With NADH or NADPH as one donor, and incorporation of one atom of oxygen